Pathway figure: Biological Properties, Health Benefits and Enzymatic Modifications of Dietary Methoxylated Derivatives of Cinnamic Acid
Paper: Biological Properties, Health Benefits and Enzymatic Modifications of Dietary Methoxylated Derivatives of Cinnamic Acid. Magdalena Rychlicka, et al. Foods. 2021 Jun;10(6):1417. PMC8235800, F3

Caption: Possible pathway of the lipase-catalyzed synthesis of phenylated lysophospholips via acidolysis/transesterification reaction.
